# heme d1 biosynthesis protein NirJ (nirJ, PA0511)

Organism: Pseudomonas aeruginosa PAO1
Location: Cytoplasmic
General function: generation of precursor metabolites and energy, heme biosynthetic process, cofactor biosynthetic process, heme biosynthetic process
Specific function: catalytic activity, iron-sulfur cluster binding